GDP-6-deoxy-D-talose:NAD+ 4-oxidoreductase
KEGG reaction R03396

## Equation
GDP-6-deoxy-D-talose + NAD+ <=> GDP-4-dehydro-6-deoxy-D-mannose + NADH + H+

## Compounds
NAD+ (C00003, C21H28N7O14P2)
NADH (C00004, C21H29N7O14P2)
H+ (C00080, H)
GDP-4-dehydro-6-deoxy-D-mannose (C01222, C16H23N5O15P2)
GDP-6-deoxy-D-talose (C02977, C16H25N5O15P2)

## Substrate-product pairs
NAD+ / NADH (RC00001)
GDP-4-dehydro-6-deoxy-D-mannose / GDP-6-deoxy-D-talose (RC00182)

## Pathways
Fructose and mannose metabolism (map00051)
Biosynthesis of various nucleotide sugars (map00541)
Metabolic pathways (map01100)
Biosynthesis of nucleotide sugars (map01250)

## Modules
GDP-6-deoxy-Tal biosynthesis, GDP-Man => GDP-6-deoxy-Tal (M01019)

## Enzymes
GDP-6-deoxy-D-talose 4-dehydrogenase (EC 1.1.1.135)
GDP-4-dehydro-D-rhamnose reductase (EC 1.1.1.187)

## Orthologs
GDP-6-deoxy-D-talose 4-dehydrogenase (tld, K22252)

## Comment
NADP+ (see R03398)

## Cross-references
RHEA: 10731
